ubiquinone-10 biosynthesis (late decarboxylation)

Organism: Arabidopsis thaliana
Source: AraCyc PMN 17

Identifier: PWY-5872
Pathway class: Ubiquinol Biosynthesis
Linked pathways: (2E,6E)-farnesyl pyrophosphate -> trans, trans-farnesyl pyrophosphate biosynthesis

Reactions in order:
1. (2E,6E)-farnesyl pyrophosphate + 7 isopentenyl pyrophosphate => all-trans-decaprenyl pyrophosphate + 7 pyrophosphate (EC 2.5.1.91; RXN-9106)
   no enzyme is linked to this step in the database
2. all-trans-decaprenyl pyrophosphate + 4-hydroxybenzoate => 4-hydroxy-3-decaprenylbenzoate + pyrophosphate (EC 2.5.1.39; RXN-9230)
   no enzyme is linked to this step in the database
3. 4-hydroxy-3-decaprenylbenzoate + dioxygen + a reduced ferredoxin [iron-sulfur] cluster + H+ => 3,4-dihydroxy-5-(all-trans-decaprenyl)benzoate + H2O + an oxidized ferredoxin [iron-sulfur] cluster (EC 1.14.15.45; RXN-9279)
   no enzyme is linked to this step in the database
4. S-adenosyl-L-methionine + 3,4-dihydroxy-5-(all-trans-decaprenyl)benzoate => H+ + 3-methoxy-4-hydroxy-5-(all-trans-decaprenyl)benzoate + S-adenosyl-L-homocysteine (EC 2.1.1.114; RXN-9282)
   no enzyme is linked to this step in the database
5. H+ + 3-methoxy-4-hydroxy-5-(all-trans-decaprenyl)benzoate => 2-methoxy-6-(all-trans-decaprenyl)phenol + CO2 (EC 4.1.1.130; RXN-9285)
   no enzyme is linked to this step in the database
6. 2-methoxy-6-(all-trans-decaprenyl)phenol + dioxygen + a reduced ferredoxin [iron-sulfur] cluster + H+ => 2-methoxy-6-(all-trans-decaprenyl)benzene-1,4-diol + H2O + an oxidized ferredoxin [iron-sulfur] cluster (EC 1.14.15.46; RXN-24916)
   no enzyme is linked to this step in the database
7. S-adenosyl-L-methionine + 2-methoxy-6-(all-trans-decaprenyl)benzene-1,4-diol => H+ + 5-methoxy-2-methyl-3-(all-trans-decaprenyl)benzene-1,4-diol + S-adenosyl-L-homocysteine (EC 2.1.1.201; RXN-9235)
   no enzyme is linked to this step in the database
8. 5-methoxy-2-methyl-3-(all-trans-decaprenyl)benzene-1,4-diol + an oxidized electron acceptor => 5-methoxy-2-methyl-3-(all-trans-decaprenyl)benzoquinone + a reduced electron acceptor (RXN-24912)
   no enzyme is linked to this step in the database
9. 5-methoxy-2-methyl-3-(all-trans-decaprenyl)benzoquinone + dioxygen + NADH + H+ => 3-demethylubiquinone-10 + H2O + NAD+ (EC 1.14.13.253; RXN-24911)
   no enzyme is linked to this step in the database
10. S-adenosyl-L-methionine + 3-demethylubiquinone-10 => ubiquinone-10 + S-adenosyl-L-homocysteine + H+ (EC 2.1.1; RXN-24915)
   no enzyme is linked to this step in the database
